Organism: Arabidopsis thaliana
Source: AraCyc PMN 17

Reactions in order:
1. L-lysine + 2-oxoglutarate + NADPH + H+ => H2O + NADP+ + L-saccharopine (EC 1.5.1.8)
   enzyme: lysine-ketoglutarate reductase, encoded by AT4G33150
2. L-saccharopine + H2O + NAD+ => L-glutamate + (S)-2-amino-6-oxohexanoate + NADH + H+ (EC 1.5.1.9)
   enzyme: saccharopine dehydrogenase, encoded by AT4G33150
3. H2O + (S)-2-amino-6-oxohexanoate + NAD+ => 2 H+ + L-2-aminoadipate + NADH (EC 1.2.1.31)
   no enzyme is linked to this step in the database
4. L-2-aminoadipate + 2-oxoglutarate <=> L-glutamate + 2-oxoadipate (EC 2.6.1.39)
   no enzyme is linked to this step in the database
5. 2-oxoadipate + NAD+ + coenzyme A => CO2 + NADH + glutaryl-CoA (EC 1.2.1.105)
   no enzyme is linked to this step in the database
6. glutaryl-CoA + an oxidized electron-transfer flavoprotein + H+ <=> (E)-glutaconyl-CoA + a reduced electron-transfer flavoprotein
   no enzyme is linked to this step in the database
7. (E)-glutaconyl-CoA + H+ => CO2 + crotonyl-CoA (EC 4.1.1.70)
   no enzyme is linked to this step in the database
8. crotonyl-CoA + H2O <=> (3R)-hydroxybutanoyl-CoA (EC 4.2.1.55)
   enzyme: enoyl-CoA hydratase, encoded by AT3G06860
9. (3R)-hydroxybutanoyl-CoA + NAD+ => acetoacetyl-CoA + NADH + H+ (EC 1.1.1.36)
   enzyme: 3-hydroxyacyl-CoA dehydrogenase, encoded by AT3G06860
10. acetoacetyl-CoA + coenzyme A <=> 2 acetyl-CoA (EC 2.3.1.16, 2.3.1.9)
   enzyme: acetoacetyl-CoA thiolase, encoded by AACT2 (AT5G48230); evidence: PMID 22332816. Note: AACT2 has acetoacetyl-CoA thiolase activity based on its ability to complement a yeast Δerg10 mutant and in vitro assays using recombinant protein [PMID 22332816]. Compared to its Arabidopsis ortholog, AACT1, it has a 6-fold higher catalytic efficiency in vitro (kcat of 503 +/- 26 vs. 87 +/- 5 min -1) [PMID 22332816]. In Arabidopsis, this enzyme likely plays a major role in providing the necessary acetoacetyl-CoA for the cytosolic mevalonate pathway for isoprenoid production. Consistent with this hypothesis RNAi plants with reduced levels of AACT2 have root phytosterol profiles that differ both qualitatively and quantitatively from wild type plants and accompanying phenotypic abornmalities such as decreased cell number, decreased cell size, increased sterility, and reduced seed yield [PMID 22332816]. In addition, aact2 mutants have defects in embryogenesis and male gamete formation. The transcript expression pattern of AACT2 correlates with many of the observed phenotypic defects as high levels of AACT2 promoter-driven GUS expression can be detected in root tips, top stems, young leaves, and anthers. Its protein levels also seem to be higher that that of AACT1 in most parts of the plant [PMID 22332816].
   enzyme: acetoacetyl-CoA thiolase, encoded by AACT1 (AT5G47720); evidence: PMID 22332816. Note: AACT1 has acetoacetyl-CoA thiolase activity based on its ability to complement a yeast Δerg10 mutant and in vitro assays using recombinant protein [PMID 22332816]. Compared to its Arabidopsis ortholog AACT2, it has a 6-fold lower catalytic efficiency in vitro (kcat of 87 +/- 5 vs. 503 +/- 26 min -1) [PMID 22332816]. In Arabidopsis, acetoacetyl-CoA thiolases plays a major role in providing the necessary acetoacetyl-CoA for the cytosolic mevalonate pathway for isoprenoid production. However, given its higher catalytic efficiency and higher level of protein expression throughout much of the plant, AACT2 appears to be the dominant enzyme in vivo. Consistent with this hypothesis RNAi plants with reduced levels of AACT2 have root phytosterol profiles that differ both qualitatively and quantitatively from wild type plants and accompanying phenotypic abornmalities such as decreased cell number, decreased cell size, increased sterility, and reduced seed yield [PMID 22332816]. In addition, aact2 mutants have defects in embryogenesis and male gamete formation. Meanwhile, aact1 mutant plants appear normal and have no obvious aberrant phenotypes. AACT1 promoter GUS experiments suggest that AACT1 expression is likely highest in the vascular system of various organs [PMID 22332816].

Genes (7): AT4G33150, MFP2, ACAT2, AACT1, SCP2, AT5G60335, ECH2

The pathway described above is: lysine degradation II

Identifier: LYSINE-DEG2-PWY
Pathway class: L-lysine Degradation
References: PMID 14576281

Summary:
The existence of this pathway in Arabidopsis is supported by literature evidence[PMID 14576281]. The enzymes of the pathway have yet to be curated.
